Vitamin B12 Synthesis and Salvage Pathways Were Acquired by Horizontal Gene Transfer to the Thermotogales
Vitamin B12 Synthesis and Salvage Pathways Were Acquired by Horizontal Gene Transfer to the Thermotogales. Kristen S. Swithers, et al. Genome Biol Evol. 2012;4(8):842-851. PMC3509894, F3

Proposed corrinoid synthesis and cobinamide salvage pathways in the Thermotogales. The color box indicates that the Thermotogales group contains a protein homolog, whereas an empty box indicates no protein homolog. Thermotogales groups: Thermosipho group (Ts. melanesiensis, Ts. africanus TCF52B and H1760334, black); Thermotoga/P. mobilis/M. prima (Tt. maritima, Tt. RQ2, Tt. cell2, Tt. naphthophila, Tt. neapolitana, Tt. petrophila, P. mobilis, M. prima, light blue), Tt. lettingae (dark blue), Tt. thermarum (light green), F. nodosum (red), and K. olearia (yellow). Reactions using archaea-derived proteins are indicated by pink arrows. In Thermosipho species, the B12 de novo pathway is broken into two gene clusters that encode corrinoid synthesis and cobinamide salvage. Corrinoid synthesis consists of three parts: cobyrinate synthesis (from sirohydrochlorin to cobyrinate), siroheme synthesis (from glutamate to siroheme/sirohydrochlorin), and a cobalt ABC transporter for importing cobalt. The final steps in B12synthesis can also be used to salvage cobinamides. CM, cytoplasmic membrane; Cbi, cobinamide; AdoCbi, adenosylcobinamide; AdoCbi-P, adenosylcobinamide phosphate; AdoCbi-GDP, adenosylcobinamide guanosine diphosphate; Cbl, cobalamin; AdoCbl, adenosylcobalamin; Cby, cobyric acid; AdoCbr, adenosylcobyrinic acid; AdoCby, adenosylcobyric acid; Thr-P, threonine phosphate; AP-P, aminopropanol phosphate; a-R-P, α-ribazole; DMB, 5,6-dimethylbenzimidazole; a-DAD, α-5,6-dimethylbenzimidazole adenine dinucleotide; Cbr, cobyrinic acid; Cbr(II), cob(II)yrinate a,c-diamide; Cbr(I), cob(I)yrinate a,c-diamide; Siro, sirohydrochlorin. Proteins that have been identified in other microbes but have no homologs in the Thermotogales genomes are indicated by question marks. The reaction pathways were predicted based on evidence from other microbes (; ; ).

Candidate Homo sapiens genes, from OCR of the figure and alias matching: CBL, AR, APP, CBR1
